Pathway: glycerophospholipid metabolism
Organism: Rickettsia massiliae (strain Mtu5)

Class: Membrane lipid metabolism

Member: Glycerol-3-phosphate dehydrogenase [NAD(P)+], gene gpsA (RMA_0628), UniProt A8F1L7, EC 1.1.1.94
  dihydroxyacetone phosphate + NADH + H(+) => sn-glycerol 3-phosphate + NAD(+) [RHEA:11092]
  dihydroxyacetone phosphate + NADPH + H(+) => sn-glycerol 3-phosphate + NADP(+) [RHEA:11096]
  Location: Cytoplasm
  Function: Catalyzes the reduction of the glycolytic intermediate dihydroxyacetone phosphate (DHAP) to sn-glycerol 3-phosphate (G3P), the key precursor for phospholipid synthesis.
  Evidence for the pathway: by sequence model
